D-galacto-Hexodialdose (cpd02087) in ModelSEED biochemistry

formula C6H10O6, charge 0, mass 178.0; SMILES O=C[C@@H](O)[C@H](O)[C@H](O)[C@@H](O)C=O; InChIKey VYPPEYAOCURAAE-GUCUJZIJSA-N

KEGG C03269; MetaCyc CPD-155; ChEBI 16222

Formed in:
- O2 + Galactose => H2O2 + D-galacto-Hexodialdose (rxn00815, EC 1.1.3.9)
- O2 + beta D-Galactose => H2O2 + D-galacto-Hexodialdose (rxn15134, EC 1.1.3.9)
- O2 + alpha-D-Galactose => H2O2 + D-galacto-Hexodialdose (rxn15135, EC 1.1.3.9)